Organism: Pelobacter propionicus (strain DSM 2379 / NBRC 103807 / OttBd1)

Sub-pathway: L-histidine from 5-phospho-alpha-D-ribose 1-diphosphate
Step 1 of 9: ATP phosphoribosyltransferase, gene hisG (Ppro_2945), UniProt A1AT72, EC 2.4.2.17
  1-(5-phospho-beta-D-ribosyl)-ATP + diphosphate = 5-phospho-alpha-D-ribose 1-diphosphate + ATP [RHEA:18473]
  Cofactors: Mg(2+)
  Regulation: Feedback inhibited by histidine.
  Location: Cytoplasm
  Evidence for the pathway: by sequence model
Step 2 of 9: Phosphoribosyl-ATP pyrophosphatase, gene hisE (Ppro_3054), UniProt A1ATH9, EC 3.6.1.31
  1-(5-phospho-beta-D-ribosyl)-ATP + H2O = 1-(5-phospho-beta-D-ribosyl)-5'-AMP + diphosphate + H(+) [RHEA:22828]
  Location: Cytoplasm
  Evidence for the pathway: by sequence model
Step 3 of 9: Phosphoribosyl-AMP cyclohydrolase, gene hisI (Ppro_2944), UniProt A1AT71, EC 3.5.4.19
  1-(5-phospho-beta-D-ribosyl)-5'-AMP + H2O = 1-(5-phospho-beta-D-ribosyl)-5-[(5-phospho-beta-D-ribosylamino)methylideneamino]imidazole-4-carboxamide [RHEA:20049]
  Cofactors: Mg(2+), Zn(2+)
  Location: Cytoplasm
  Function: Catalyzes the hydrolysis of the adenine ring of phosphoribosyl-AMP.
  Evidence for the pathway: by sequence model
Step 4 of 9: 1-(5-phosphoribosyl)-5-[(5-phosphoribosylamino)methylideneamino] imidazole-4-carboxamide isomerase, gene hisA (Ppro_3056), UniProt A1ATI1, EC 5.3.1.16
  1-(5-phospho-beta-D-ribosyl)-5-[(5-phospho-beta-D-ribosylamino)methylideneamino]imidazole-4-carboxamide = 5-[(5-phospho-1-deoxy-D-ribulos-1-ylimino)methylamino]-1-(5-phospho-beta-D-ribosyl)imidazole-4-carboxamide [RHEA:15469]
  Location: Cytoplasm
  Evidence for the pathway: by sequence model
Step 6 of 9: Imidazoleglycerol-phosphate dehydratase, gene hisB (Ppro_3040), UniProt A1ATG7, EC 4.2.1.19
  D-erythro-1-(imidazol-4-yl)glycerol 3-phosphate = 3-(imidazol-4-yl)-2-oxopropyl phosphate + H2O [RHEA:11040]
  Location: Cytoplasm
  Evidence for the pathway: by sequence model

Pathway: L-histidine biosynthesis (amino-acid biosynthesis) in Pelobacter propionicus (strain DSM 2379 / NBRC 103807 / OttBd1).
